Ortholog: ribonuclease VapC28/30/34/36/42
KEGG ortholog K19686
Symbol: vapC28S
EC: 3.1.-.-

Functional classification:
  KEGG Orthology (KO) > Brite Hierarchies > Protein families: signaling and cellular processes > Prokaryotic defense system
  Prokaryotic defense system > Toxin-antitoxin system (TA system) > Type II TA system > VapC-VapB

Genes in model organisms:
  Mycobacterium tuberculosis H37Rv: vapC28, vapC30, vapC34, vapC36, vapC42

Cross-references:
  COG: COG3742

References:
  Robson J et al. The vapBC operon from Mycobacterium smegmatis is an autoregulated toxin-antitoxin module that controls growth via inhibition of translation. J Mol Biol 390:353-67 (2009) doi:10.1016/j.jmb.2009.05.006
  Ramage HR et al. Comprehensive functional analysis of Mycobacterium tuberculosis toxin-antitoxin systems: implications for pathogenesis, stress responses, and evolution. PLoS Genet 5:e1000767 (2009) doi:10.1371/journal.pgen.1000767
